Regulator: peptide antigen
Type: small molecule
Organism: Homo sapiens
Identifier: CHEBI:166824

Targets:
peptide antigen (small molecule) is a component of Class I MHC:Antigen (complex). PMID 33374673
peptide antigen (small molecule) is a component of Class II MHC:Antigen (complex). PMID 33374673